Glutamine Metabolism in Methanosarcina barkeri str. Fusaro
Subsystem of iAF692, a genome-scale metabolic model of Methanosarcina barkeri str. Fusaro. It holds 7 reactions and 13 genes.

reaction | equation | compartment | EC | gene rule | PMID
NAD synthase (nh3) | ATP + Deamino-NAD+ + Ammonium => AMP + H+ + NAD+ + Diphosphate | cytosol | 6.3.5.1, 6.3.1.5 | Mbar_A0269 or Mbar_A2320 | -
Glutamine synthetase | ATP + L-Glutamate + Ammonium => ADP + L-Glutamine + H+ + Phosphate | cytosol | 6.3.1.2 | Mbar_A2180 or Mbar_A0666 | -
Glutamyl-tRNA(Gln) amidotransferase | ATP + L-Glutamine + L-Glutamyl-tRNA(Gln) + H2O => ADP + L-Glutaminyl-tRNA(Gln) + L-Glutamate + H+ + Phosphate | cytosol | 6.3.5.7 | Mbar_A0882 and Mbar_A0883 and (Mbar_A2389 or Mbar_A0884) | -
Glutamyl-tRNA synthetase | ATP + L-Glutamate + TRNA (Glu) => AMP + L-Glutamyl-tRNA(Glu) + Diphosphate | cytosol | 6.1.1.17, 6.1.1.24 | Mbar_A1470 | -
Glutamyl-tRNA synthetase (Gln) | ATP + L-Glutamate + TRNA(Gln) => AMP + L-Glutamyl-tRNA(Gln) + Diphosphate | cytosol | 6.1.1.24 | Mbar_A1470 | -
GMP synthase | ATP + L-Glutamine + H2O + Xanthosine 5'-phosphate => AMP + L-Glutamate + GMP + 2 H+ + Diphosphate | cytosol | 6.3.5.2 | Mbar_A2989 or Mbar_A1178 or Mbar_A1837 or Mbar_A0919 | -
Nicotinate-mononucleotide adenylyltransferase | ATP + Deamino-NAD+ + L-Glutamine + H2O => AMP + L-Glutamate + H+ + NAD+ + Diphosphate | cytosol | 6.3.5.1 | Mbar_A0269 or Mbar_A2320 | -